Organism: Bos taurus

Pathways
Cardiolipin Biosynthesis CL(16:0/22:6(4Z,7Z,10Z,13Z,16Z,19Z)/22:5(4Z,7Z,10Z,13Z,16Z)/22:5(7Z,10Z,13Z,16Z,19Z)) (SMP0077672); Cardiolipin Biosynthesis CL(16:0/22:6(4Z,7Z,10Z,13Z,16Z,19Z)/22:5(4Z,7Z,10Z,13Z,16Z)/22:6(4Z,7Z,10Z,13Z,16Z,19Z)) (SMP0077673); Cardiolipin Biosynthesis CL(16:0/22:6(4Z,7Z,10Z,13Z,16Z,19Z)/22:5(7Z,10Z,13Z,16Z,19Z)/16:0) (SMP0077674); Cardiolipin Biosynthesis CL(16:0/22:6(4Z,7Z,10Z,13Z,16Z,19Z)/22:5(7Z,10Z,13Z,16Z,19Z)/22:5(4Z,7Z,10Z,13Z,16Z)) (SMP0077675); Cardiolipin Biosynthesis CL(16:0/22:6(4Z,7Z,10Z,13Z,16Z,19Z)/22:5(7Z,10Z,13Z,16Z,19Z)/22:5(7Z,10Z,13Z,16Z,19Z)) (SMP0077676); Cardiolipin Biosynthesis CL(16:0/22:6(4Z,7Z,10Z,13Z,16Z,19Z)/22:5(7Z,10Z,13Z,16Z,19Z)/22:6(4Z,7Z,10Z,13Z,16Z,19Z)) (SMP0077677); Cardiolipin Biosynthesis CL(16:0/22:6(4Z,7Z,10Z,13Z,16Z,19Z)/22:6(4Z,7Z,10Z,13Z,16Z,19Z)/16:0) (SMP0077678); Cardiolipin Biosynthesis CL(16:0/22:6(4Z,7Z,10Z,13Z,16Z,19Z)/22:6(4Z,7Z,10Z,13Z,16Z,19Z)/16:1(9Z)) (SMP0077679); Cardiolipin Biosynthesis CL(16:0/22:6(4Z,7Z,10Z,13Z,16Z,19Z)/22:6(4Z,7Z,10Z,13Z,16Z,19Z)/18:0) (SMP0077680); Cardiolipin Biosynthesis CL(16:0/22:6(4Z,7Z,10Z,13Z,16Z,19Z)/22:6(4Z,7Z,10Z,13Z,16Z,19Z)/18:1(11Z)) (SMP0077681); Cardiolipin Biosynthesis CL(16:0/22:6(4Z,7Z,10Z,13Z,16Z,19Z)/22:6(4Z,7Z,10Z,13Z,16Z,19Z)/18:1(9Z)) (SMP0077682); Cardiolipin Biosynthesis CL(16:0/22:6(4Z,7Z,10Z,13Z,16Z,19Z)/22:6(4Z,7Z,10Z,13Z,16Z,19Z)/18:2(9Z,12Z)) (SMP0077683); Cardiolipin Biosynthesis CL(16:0/22:6(4Z,7Z,10Z,13Z,16Z,19Z)/22:6(4Z,7Z,10Z,13Z,16Z,19Z)/20:4(5Z,8Z,11Z,14Z)) (SMP0077684); Cardiolipin Biosynthesis CL(16:0/22:6(4Z,7Z,10Z,13Z,16Z,19Z)/22:6(4Z,7Z,10Z,13Z,16Z,19Z)/22:5(4Z,7Z,10Z,13Z,16Z)) (SMP0077685); Cardiolipin Biosynthesis CL(16:0/22:6(4Z,7Z,10Z,13Z,16Z,19Z)/22:6(4Z,7Z,10Z,13Z,16Z,19Z)/22:5(7Z,10Z,13Z,16Z,19Z)) (SMP0077686); Cardiolipin Biosynthesis CL(16:0/22:6(4Z,7Z,10Z,13Z,16Z,19Z)/22:6(4Z,7Z,10Z,13Z,16Z,19Z)/22:6(4Z,7Z,10Z,13Z,16Z,19Z)) (SMP0077687); Cardiolipin Biosynthesis CL(16:1(9Z)/16:0/16:1(9Z)/16:0) (SMP0077688); Cardiolipin Biosynthesis CL(16:1(9Z)/16:0/16:1(9Z)/16:1(9Z)) (SMP0077689); Cardiolipin Biosynthesis CL(16:1(9Z)/16:0/16:1(9Z)/18:0) (SMP0077690); Cardiolipin Biosynthesis CL(16:1(9Z)/16:0/16:1(9Z)/18:1(11Z)) (SMP0077691); Cardiolipin Biosynthesis CL(16:1(9Z)/16:0/16:1(9Z)/18:1(9Z)) (SMP0077692); Cardiolipin Biosynthesis CL(16:1(9Z)/16:0/16:1(9Z)/18:2(9Z,12Z)) (SMP0077693); Cardiolipin Biosynthesis CL(16:1(9Z)/16:0/16:1(9Z)/20:4(5Z,8Z,11Z,14Z)) (SMP0077694); Cardiolipin Biosynthesis CL(16:1(9Z)/16:0/16:1(9Z)/22:5(4Z,7Z,10Z,13Z,16Z)) (SMP0077695); Cardiolipin Biosynthesis CL(16:1(9Z)/16:0/16:1(9Z)/22:5(7Z,10Z,13Z,16Z,19Z)) (SMP0077696); Cardiolipin Biosynthesis CL(16:1(9Z)/16:0/16:1(9Z)/22:6(4Z,7Z,10Z,13Z,16Z,19Z)) (SMP0077697); Cardiolipin Biosynthesis CL(16:1(9Z)/16:0/18:1(11Z)/16:0) (SMP0077698); Cardiolipin Biosynthesis CL(16:1(9Z)/16:0/18:1(11Z)/16:1(9Z)) (SMP0077699); Cardiolipin Biosynthesis CL(16:1(9Z)/16:0/18:1(11Z)/18:1(11Z)) (SMP0077700); Cardiolipin Biosynthesis CL(16:1(9Z)/16:0/18:1(11Z)/18:1(9Z)) (SMP0077701); Cardiolipin Biosynthesis CL(16:1(9Z)/16:0/18:1(9Z)/16:0) (SMP0077702); Cardiolipin Biosynthesis CL(16:1(9Z)/16:0/18:1(9Z)/16:1(9Z)) (SMP0077703); Cardiolipin Biosynthesis CL(16:1(9Z)/16:0/18:1(9Z)/18:1(11Z)) (SMP0077704); Cardiolipin Biosynthesis CL(16:1(9Z)/16:0/18:1(9Z)/18:1(9Z)) (SMP0077705); Cardiolipin Biosynthesis CL(16:1(9Z)/16:0/18:2(9Z,12Z)/16:0) (SMP0077706); Cardiolipin Biosynthesis CL(16:1(9Z)/16:0/18:2(9Z,12Z)/16:1(9Z)) (SMP0077707); Cardiolipin Biosynthesis CL(16:1(9Z)/16:0/18:2(9Z,12Z)/18:2(9Z,12Z)) (SMP0077708); Cardiolipin Biosynthesis CL(16:1(9Z)/16:0/20:4(5Z,8Z,11Z,14Z)/16:0) (SMP0077709); Cardiolipin Biosynthesis CL(16:1(9Z)/16:0/20:4(5Z,8Z,11Z,14Z)/16:1(9Z)) (SMP0077710); Cardiolipin Biosynthesis CL(16:1(9Z)/16:0/20:4(5Z,8Z,11Z,14Z)/20:4(5Z,8Z,11Z,14Z)) (SMP0077711); Cardiolipin Biosynthesis CL(16:1(9Z)/16:0/22:5(4Z,7Z,10Z,13Z,16Z)/16:0) (SMP0077712); Cardiolipin Biosynthesis CL(16:1(9Z)/16:0/22:5(4Z,7Z,10Z,13Z,16Z)/16:1(9Z)) (SMP0077713); Cardiolipin Biosynthesis CL(16:1(9Z)/16:0/22:5(4Z,7Z,10Z,13Z,16Z)/22:5(4Z,7Z,10Z,13Z,16Z)) (SMP0077714); Cardiolipin Biosynthesis CL(16:1(9Z)/16:0/22:5(4Z,7Z,10Z,13Z,16Z)/22:5(7Z,10Z,13Z,16Z,19Z)) (SMP0077715); Cardiolipin Biosynthesis CL(16:1(9Z)/16:0/22:5(7Z,10Z,13Z,16Z,19Z)/16:0) (SMP0077716); Cardiolipin Biosynthesis CL(16:1(9Z)/16:0/22:5(7Z,10Z,13Z,16Z,19Z)/16:1(9Z)) (SMP0077717); Cardiolipin Biosynthesis CL(16:1(9Z)/16:0/22:5(7Z,10Z,13Z,16Z,19Z)/22:5(4Z,7Z,10Z,13Z,16Z)) (SMP0077718); Cardiolipin Biosynthesis CL(16:1(9Z)/16:0/22:5(7Z,10Z,13Z,16Z,19Z)/22:5(7Z,10Z,13Z,16Z,19Z)) (SMP0077719); Cardiolipin Biosynthesis CL(16:1(9Z)/16:0/22:6(4Z,7Z,10Z,13Z,16Z,19Z)/16:0) (SMP0077720); Cardiolipin Biosynthesis CL(16:1(9Z)/16:0/22:6(4Z,7Z,10Z,13Z,16Z,19Z)/16:1(9Z)) (SMP0077721); Cardiolipin Biosynthesis CL(16:1(9Z)/16:0/22:6(4Z,7Z,10Z,13Z,16Z,19Z)/22:6(4Z,7Z,10Z,13Z,16Z,19Z)) (SMP0077722); Cardiolipin Biosynthesis CL(16:1(9Z)/16:1(9Z)/16:1(9Z)/16:1(9Z)) (SMP0077723); Cardiolipin Biosynthesis CL(16:1(9Z)/16:1(9Z)/16:1(9Z)/18:1(11Z)) (SMP0077724); Cardiolipin Biosynthesis CL(16:1(9Z)/16:1(9Z)/16:1(9Z)/18:1(9Z)) (SMP0077725); Cardiolipin Biosynthesis CL(16:1(9Z)/16:1(9Z)/16:1(9Z)/18:2(9Z,12Z)) (SMP0077726); Cardiolipin Biosynthesis CL(16:1(9Z)/16:1(9Z)/16:1(9Z)/20:4(5Z,8Z,11Z,14Z)) (SMP0077727); Cardiolipin Biosynthesis CL(16:1(9Z)/16:1(9Z)/16:1(9Z)/22:5(4Z,7Z,10Z,13Z,16Z)) (SMP0077728); Cardiolipin Biosynthesis CL(16:1(9Z)/16:1(9Z)/16:1(9Z)/22:5(7Z,10Z,13Z,16Z,19Z)) (SMP0077729); Cardiolipin Biosynthesis CL(16:1(9Z)/16:1(9Z)/16:1(9Z)/22:6(4Z,7Z,10Z,13Z,16Z,19Z)) (SMP0077730); Cardiolipin Biosynthesis CL(16:1(9Z)/16:1(9Z)/18:1(11Z)/16:0) (SMP0077731); Cardiolipin Biosynthesis CL(16:1(9Z)/16:1(9Z)/18:1(11Z)/16:1(9Z)) (SMP0077732); Cardiolipin Biosynthesis CL(16:1(9Z)/16:1(9Z)/18:1(11Z)/18:0) (SMP0077733); Cardiolipin Biosynthesis CL(16:1(9Z)/16:1(9Z)/18:1(11Z)/18:1(11Z)) (SMP0077734); Cardiolipin Biosynthesis CL(16:1(9Z)/16:1(9Z)/18:1(11Z)/18:1(9Z)) (SMP0077735); Cardiolipin Biosynthesis CL(16:1(9Z)/16:1(9Z)/18:1(11Z)/18:2(9Z,12Z)) (SMP0077736); Cardiolipin Biosynthesis CL(16:1(9Z)/16:1(9Z)/18:1(11Z)/20:4(5Z,8Z,11Z,14Z)) (SMP0077737); Cardiolipin Biosynthesis CL(16:1(9Z)/16:1(9Z)/18:1(11Z)/22:5(4Z,7Z,10Z,13Z,16Z)) (SMP0077738); Cardiolipin Biosynthesis CL(16:1(9Z)/16:1(9Z)/18:1(11Z)/22:5(7Z,10Z,13Z,16Z,19Z)) (SMP0077739); Cardiolipin Biosynthesis CL(16:1(9Z)/16:1(9Z)/18:1(11Z)/22:6(4Z,7Z,10Z,13Z,16Z,19Z)) (SMP0077740); Cardiolipin Biosynthesis CL(16:1(9Z)/16:1(9Z)/18:1(9Z)/16:0) (SMP0077741); Cardiolipin Biosynthesis CL(16:1(9Z)/16:1(9Z)/18:1(9Z)/16:1(9Z)) (SMP0077742); Cardiolipin Biosynthesis CL(16:1(9Z)/16:1(9Z)/18:1(9Z)/18:0) (SMP0077743); Cardiolipin Biosynthesis CL(16:1(9Z)/16:1(9Z)/18:1(9Z)/18:1(11Z)) (SMP0077744); Cardiolipin Biosynthesis CL(16:1(9Z)/16:1(9Z)/18:1(9Z)/18:1(9Z)) (SMP0077745); Cardiolipin Biosynthesis CL(16:1(9Z)/16:1(9Z)/18:1(9Z)/18:2(9Z,12Z)) (SMP0077746); Cardiolipin Biosynthesis CL(16:1(9Z)/16:1(9Z)/18:1(9Z)/20:4(5Z,8Z,11Z,14Z)) (SMP0077747); Cardiolipin Biosynthesis CL(16:1(9Z)/16:1(9Z)/18:1(9Z)/22:5(4Z,7Z,10Z,13Z,16Z)) (SMP0077748); Cardiolipin Biosynthesis CL(16:1(9Z)/16:1(9Z)/18:1(9Z)/22:5(7Z,10Z,13Z,16Z,19Z)) (SMP0077749); Cardiolipin Biosynthesis CL(16:1(9Z)/16:1(9Z)/18:1(9Z)/22:6(4Z,7Z,10Z,13Z,16Z,19Z)) (SMP0077750); Cardiolipin Biosynthesis CL(16:1(9Z)/16:1(9Z)/18:2(9Z,12Z)/16:0) (SMP0077751); Cardiolipin Biosynthesis CL(16:1(9Z)/16:1(9Z)/18:2(9Z,12Z)/16:1(9Z)) (SMP0077752); Cardiolipin Biosynthesis CL(16:1(9Z)/16:1(9Z)/18:2(9Z,12Z)/18:0) (SMP0077753); Cardiolipin Biosynthesis CL(16:1(9Z)/16:1(9Z)/18:2(9Z,12Z)/18:1(11Z)) (SMP0077754); Cardiolipin Biosynthesis CL(16:1(9Z)/16:1(9Z)/18:2(9Z,12Z)/18:1(9Z)) (SMP0077755); Cardiolipin Biosynthesis CL(16:1(9Z)/16:1(9Z)/18:2(9Z,12Z)/18:2(9Z,12Z)) (SMP0077756); Cardiolipin Biosynthesis CL(16:1(9Z)/16:1(9Z)/18:2(9Z,12Z)/20:4(5Z,8Z,11Z,14Z)) (SMP0077757); Cardiolipin Biosynthesis CL(16:1(9Z)/16:1(9Z)/18:2(9Z,12Z)/22:5(4Z,7Z,10Z,13Z,16Z)) (SMP0077758); Cardiolipin Biosynthesis CL(16:1(9Z)/16:1(9Z)/18:2(9Z,12Z)/22:5(7Z,10Z,13Z,16Z,19Z)) (SMP0077759); Cardiolipin Biosynthesis CL(16:1(9Z)/16:1(9Z)/18:2(9Z,12Z)/22:6(4Z,7Z,10Z,13Z,16Z,19Z)) (SMP0077760); Cardiolipin Biosynthesis CL(16:1(9Z)/16:1(9Z)/20:4(5Z,8Z,11Z,14Z)/16:0) (SMP0077761); Cardiolipin Biosynthesis CL(16:1(9Z)/16:1(9Z)/20:4(5Z,8Z,11Z,14Z)/16:1(9Z)) (SMP0077762); Cardiolipin Biosynthesis CL(16:1(9Z)/16:1(9Z)/20:4(5Z,8Z,11Z,14Z)/18:0) (SMP0077763); Cardiolipin Biosynthesis CL(16:1(9Z)/16:1(9Z)/20:4(5Z,8Z,11Z,14Z)/18:1(11Z)) (SMP0077764); Cardiolipin Biosynthesis CL(16:1(9Z)/16:1(9Z)/20:4(5Z,8Z,11Z,14Z)/18:1(9Z)) (SMP0077765); Cardiolipin Biosynthesis CL(16:1(9Z)/16:1(9Z)/20:4(5Z,8Z,11Z,14Z)/18:2(9Z,12Z)) (SMP0077766); Cardiolipin Biosynthesis CL(16:1(9Z)/16:1(9Z)/20:4(5Z,8Z,11Z,14Z)/20:4(5Z,8Z,11Z,14Z)) (SMP0077767); Cardiolipin Biosynthesis CL(16:1(9Z)/16:1(9Z)/20:4(5Z,8Z,11Z,14Z)/22:5(4Z,7Z,10Z,13Z,16Z)) (SMP0077768); Cardiolipin Biosynthesis CL(16:1(9Z)/16:1(9Z)/20:4(5Z,8Z,11Z,14Z)/22:5(7Z,10Z,13Z,16Z,19Z)) (SMP0077769); Cardiolipin Biosynthesis CL(16:1(9Z)/16:1(9Z)/20:4(5Z,8Z,11Z,14Z)/22:6(4Z,7Z,10Z,13Z,16Z,19Z)) (SMP0077770); Cardiolipin Biosynthesis CL(16:1(9Z)/16:1(9Z)/22:5(4Z,7Z,10Z,13Z,16Z)/16:0) (SMP0077771); Cardiolipin Biosynthesis CL(16:1(9Z)/16:1(9Z)/22:5(4Z,7Z,10Z,13Z,16Z)/16:1(9Z)) (SMP0077772); Cardiolipin Biosynthesis CL(16:1(9Z)/16:1(9Z)/22:5(4Z,7Z,10Z,13Z,16Z)/18:0) (SMP0077773); Cardiolipin Biosynthesis CL(16:1(9Z)/16:1(9Z)/22:5(4Z,7Z,10Z,13Z,16Z)/18:1(11Z)) (SMP0077774); Cardiolipin Biosynthesis CL(16:1(9Z)/16:1(9Z)/22:5(4Z,7Z,10Z,13Z,16Z)/18:1(9Z)) (SMP0077775); Cardiolipin Biosynthesis CL(16:1(9Z)/16:1(9Z)/22:5(4Z,7Z,10Z,13Z,16Z)/18:2(9Z,12Z)) (SMP0077776); Cardiolipin Biosynthesis CL(16:1(9Z)/16:1(9Z)/22:5(4Z,7Z,10Z,13Z,16Z)/20:4(5Z,8Z,11Z,14Z)) (SMP0077777); Cardiolipin Biosynthesis CL(16:1(9Z)/16:1(9Z)/22:5(4Z,7Z,10Z,13Z,16Z)/22:5(4Z,7Z,10Z,13Z,16Z)) (SMP0077778); Cardiolipin Biosynthesis CL(16:1(9Z)/16:1(9Z)/22:5(4Z,7Z,10Z,13Z,16Z)/22:5(7Z,10Z,13Z,16Z,19Z)) (SMP0077779); Cardiolipin Biosynthesis CL(16:1(9Z)/16:1(9Z)/22:5(4Z,7Z,10Z,13Z,16Z)/22:6(4Z,7Z,10Z,13Z,16Z,19Z)) (SMP0077780); Cardiolipin Biosynthesis CL(16:1(9Z)/16:1(9Z)/22:5(7Z,10Z,13Z,16Z,19Z)/16:0) (SMP0077781); Cardiolipin Biosynthesis CL(16:1(9Z)/16:1(9Z)/22:5(7Z,10Z,13Z,16Z,19Z)/16:1(9Z)) (SMP0077782); Cardiolipin Biosynthesis CL(16:1(9Z)/16:1(9Z)/22:5(7Z,10Z,13Z,16Z,19Z)/18:0) (SMP0077783); Cardiolipin Biosynthesis CL(16:1(9Z)/16:1(9Z)/22:5(7Z,10Z,13Z,16Z,19Z)/18:1(11Z)) (SMP0077784); Cardiolipin Biosynthesis CL(16:1(9Z)/16:1(9Z)/22:5(7Z,10Z,13Z,16Z,19Z)/18:1(9Z)) (SMP0077785); Cardiolipin Biosynthesis CL(16:1(9Z)/16:1(9Z)/22:5(7Z,10Z,13Z,16Z,19Z)/18:2(9Z,12Z)) (SMP0077786); Cardiolipin Biosynthesis CL(16:1(9Z)/16:1(9Z)/22:5(7Z,10Z,13Z,16Z,19Z)/20:4(5Z,8Z,11Z,14Z)) (SMP0077787); Cardiolipin Biosynthesis CL(16:1(9Z)/16:1(9Z)/22:5(7Z,10Z,13Z,16Z,19Z)/22:5(4Z,7Z,10Z,13Z,16Z)) (SMP0077788); Cardiolipin Biosynthesis CL(16:1(9Z)/16:1(9Z)/22:5(7Z,10Z,13Z,16Z,19Z)/22:5(7Z,10Z,13Z,16Z,19Z)) (SMP0077789); Cardiolipin Biosynthesis CL(16:1(9Z)/16:1(9Z)/22:5(7Z,10Z,13Z,16Z,19Z)/22:6(4Z,7Z,10Z,13Z,16Z,19Z)) (SMP0077790); Cardiolipin Biosynthesis CL(16:1(9Z)/16:1(9Z)/22:6(4Z,7Z,10Z,13Z,16Z,19Z)/16:0) (SMP0077791); Cardiolipin Biosynthesis CL(16:1(9Z)/16:1(9Z)/22:6(4Z,7Z,10Z,13Z,16Z,19Z)/16:1(9Z)) (SMP0077792); Cardiolipin Biosynthesis CL(16:1(9Z)/16:1(9Z)/22:6(4Z,7Z,10Z,13Z,16Z,19Z)/18:0) (SMP0077793); Cardiolipin Biosynthesis CL(16:1(9Z)/16:1(9Z)/22:6(4Z,7Z,10Z,13Z,16Z,19Z)/18:1(11Z)) (SMP0077794); Cardiolipin Biosynthesis CL(16:1(9Z)/16:1(9Z)/22:6(4Z,7Z,10Z,13Z,16Z,19Z)/18:1(9Z)) (SMP0077795); Cardiolipin Biosynthesis CL(16:1(9Z)/16:1(9Z)/22:6(4Z,7Z,10Z,13Z,16Z,19Z)/18:2(9Z,12Z)) (SMP0077796); Cardiolipin Biosynthesis CL(16:1(9Z)/16:1(9Z)/22:6(4Z,7Z,10Z,13Z,16Z,19Z)/20:4(5Z,8Z,11Z,14Z)) (SMP0077797); Cardiolipin Biosynthesis CL(16:1(9Z)/16:1(9Z)/22:6(4Z,7Z,10Z,13Z,16Z,19Z)/22:5(4Z,7Z,10Z,13Z,16Z)) (SMP0077798); Cardiolipin Biosynthesis CL(16:1(9Z)/16:1(9Z)/22:6(4Z,7Z,10Z,13Z,16Z,19Z)/22:5(7Z,10Z,13Z,16Z,19Z)) (SMP0077799); Cardiolipin Biosynthesis CL(16:1(9Z)/16:1(9Z)/22:6(4Z,7Z,10Z,13Z,16Z,19Z)/22:6(4Z,7Z,10Z,13Z,16Z,19Z)) (SMP0077800); Cardiolipin Biosynthesis CL(16:1(9Z)/18:0/16:1(9Z)/16:1(9Z)) (SMP0077801); Cardiolipin Biosynthesis CL(16:1(9Z)/18:0/16:1(9Z)/18:0) (SMP0077802); Cardiolipin Biosynthesis CL(16:1(9Z)/18:0/16:1(9Z)/18:1(11Z)) (SMP0077803); Cardiolipin Biosynthesis CL(16:1(9Z)/18:0/16:1(9Z)/18:1(9Z)) (SMP0077804); Cardiolipin Biosynthesis CL(16:1(9Z)/18:0/16:1(9Z)/18:2(9Z,12Z)) (SMP0077805); Cardiolipin Biosynthesis CL(16:1(9Z)/18:0/16:1(9Z)/20:4(5Z,8Z,11Z,14Z)) (SMP0077806); Cardiolipin Biosynthesis CL(16:1(9Z)/18:0/16:1(9Z)/22:5(4Z,7Z,10Z,13Z,16Z)) (SMP0077807); Cardiolipin Biosynthesis CL(16:1(9Z)/18:0/16:1(9Z)/22:5(7Z,10Z,13Z,16Z,19Z)) (SMP0077808); Cardiolipin Biosynthesis CL(16:1(9Z)/18:0/16:1(9Z)/22:6(4Z,7Z,10Z,13Z,16Z,19Z)) (SMP0077809); Cardiolipin Biosynthesis CL(16:1(9Z)/18:0/18:1(11Z)/16:1(9Z)) (SMP0077810); Cardiolipin Biosynthesis CL(16:1(9Z)/18:0/18:1(11Z)/18:0) (SMP0077811); Cardiolipin Biosynthesis CL(16:1(9Z)/18:0/18:1(11Z)/18:1(11Z)) (SMP0077812); Cardiolipin Biosynthesis CL(16:1(9Z)/18:0/18:1(11Z)/18:1(9Z)) (SMP0077813); Cardiolipin Biosynthesis CL(16:1(9Z)/18:0/18:1(9Z)/16:1(9Z)) (SMP0077814); Cardiolipin Biosynthesis CL(16:1(9Z)/18:0/18:1(9Z)/18:0) (SMP0077815); Cardiolipin Biosynthesis CL(16:1(9Z)/18:0/18:1(9Z)/18:1(11Z)) (SMP0077816); Cardiolipin Biosynthesis CL(16:1(9Z)/18:0/18:1(9Z)/18:1(9Z)) (SMP0077817); Cardiolipin Biosynthesis CL(16:1(9Z)/18:0/18:2(9Z,12Z)/16:1(9Z)) (SMP0077818); Cardiolipin Biosynthesis CL(16:1(9Z)/18:0/18:2(9Z,12Z)/18:0) (SMP0077819); Cardiolipin Biosynthesis CL(16:1(9Z)/18:0/18:2(9Z,12Z)/18:2(9Z,12Z)) (SMP0077820); Cardiolipin Biosynthesis CL(16:1(9Z)/18:0/20:4(5Z,8Z,11Z,14Z)/16:1(9Z)) (SMP0077821); Cardiolipin Biosynthesis CL(16:1(9Z)/18:0/20:4(5Z,8Z,11Z,14Z)/18:0) (SMP0077822); Cardiolipin Biosynthesis CL(16:1(9Z)/18:0/20:4(5Z,8Z,11Z,14Z)/20:4(5Z,8Z,11Z,14Z)) (SMP0077823); Cardiolipin Biosynthesis CL(16:1(9Z)/18:0/22:5(4Z,7Z,10Z,13Z,16Z)/16:1(9Z)) (SMP0077824); Cardiolipin Biosynthesis CL(16:1(9Z)/18:0/22:5(4Z,7Z,10Z,13Z,16Z)/18:0) (SMP0077825); Cardiolipin Biosynthesis CL(16:1(9Z)/18:0/22:5(4Z,7Z,10Z,13Z,16Z)/22:5(4Z,7Z,10Z,13Z,16Z)) (SMP0077826); Cardiolipin Biosynthesis CL(16:1(9Z)/18:0/22:5(4Z,7Z,10Z,13Z,16Z)/22:5(7Z,10Z,13Z,16Z,19Z)) (SMP0077827); Cardiolipin Biosynthesis CL(16:1(9Z)/18:0/22:5(7Z,10Z,13Z,16Z,19Z)/16:1(9Z)) (SMP0077828); Cardiolipin Biosynthesis CL(16:1(9Z)/18:0/22:5(7Z,10Z,13Z,16Z,19Z)/18:0) (SMP0077829); Cardiolipin Biosynthesis CL(16:1(9Z)/18:0/22:5(7Z,10Z,13Z,16Z,19Z)/22:5(4Z,7Z,10Z,13Z,16Z)) (SMP0077830); Cardiolipin Biosynthesis CL(16:1(9Z)/18:0/22:5(7Z,10Z,13Z,16Z,19Z)/22:5(7Z,10Z,13Z,16Z,19Z)) (SMP0077831); Cardiolipin Biosynthesis CL(16:1(9Z)/18:0/22:6(4Z,7Z,10Z,13Z,16Z,19Z)/16:1(9Z)) (SMP0077832); Cardiolipin Biosynthesis CL(16:1(9Z)/18:0/22:6(4Z,7Z,10Z,13Z,16Z,19Z)/18:0) (SMP0077833); Cardiolipin Biosynthesis CL(16:1(9Z)/18:0/22:6(4Z,7Z,10Z,13Z,16Z,19Z)/22:6(4Z,7Z,10Z,13Z,16Z,19Z)) (SMP0077834); Cardiolipin Biosynthesis CL(16:1(9Z)/18:1(11Z)/16:1(9Z)/18:1(11Z)) (SMP0077835); Cardiolipin Biosynthesis CL(16:1(9Z)/18:1(11Z)/16:1(9Z)/18:1(9Z)) (SMP0077836); Cardiolipin Biosynthesis CL(16:1(9Z)/18:1(11Z)/16:1(9Z)/18:2(9Z,12Z)) (SMP0077837); Cardiolipin Biosynthesis CL(16:1(9Z)/18:1(11Z)/16:1(9Z)/20:4(5Z,8Z,11Z,14Z)) (SMP0077838); Cardiolipin Biosynthesis CL(16:1(9Z)/18:1(11Z)/16:1(9Z)/22:5(4Z,7Z,10Z,13Z,16Z)) (SMP0077839); Cardiolipin Biosynthesis CL(16:1(9Z)/18:1(11Z)/16:1(9Z)/22:5(7Z,10Z,13Z,16Z,19Z)) (SMP0077840); Cardiolipin Biosynthesis CL(16:1(9Z)/18:1(11Z)/16:1(9Z)/22:6(4Z,7Z,10Z,13Z,16Z,19Z)) (SMP0077841); Cardiolipin Biosynthesis CL(16:1(9Z)/18:1(11Z)/18:1(11Z)/16:0) (SMP0077842); Cardiolipin Biosynthesis CL(16:1(9Z)/18:1(11Z)/18:1(11Z)/16:1(9Z)) (SMP0077843); Cardiolipin Biosynthesis CL(16:1(9Z)/18:1(11Z)/18:1(11Z)/18:0) (SMP0077844); Cardiolipin Biosynthesis CL(16:1(9Z)/18:1(11Z)/18:1(11Z)/18:1(11Z)) (SMP0077845); Cardiolipin Biosynthesis CL(16:1(9Z)/18:1(11Z)/18:1(11Z)/18:1(9Z)) (SMP0077846); Cardiolipin Biosynthesis CL(16:1(9Z)/18:1(11Z)/18:1(11Z)/18:2(9Z,12Z)) (SMP0077847); Cardiolipin Biosynthesis CL(16:1(9Z)/18:1(11Z)/18:1(11Z)/20:4(5Z,8Z,11Z,14Z)) (SMP0077848); Cardiolipin Biosynthesis CL(16:1(9Z)/18:1(11Z)/18:1(11Z)/22:5(4Z,7Z,10Z,13Z,16Z)) (SMP0077849); Cardiolipin Biosynthesis CL(16:1(9Z)/18:1(11Z)/18:1(11Z)/22:5(7Z,10Z,13Z,16Z,19Z)) (SMP0077850); Cardiolipin Biosynthesis CL(16:1(9Z)/18:1(11Z)/18:1(11Z)/22:6(4Z,7Z,10Z,13Z,16Z,19Z)) (SMP0077851); Cardiolipin Biosynthesis CL(16:1(9Z)/18:1(11Z)/18:1(9Z)/16:0) (SMP0077852); Cardiolipin Biosynthesis CL(16:1(9Z)/18:1(11Z)/18:1(9Z)/16:1(9Z)) (SMP0077853); Cardiolipin Biosynthesis CL(16:1(9Z)/18:1(11Z)/18:1(9Z)/18:0) (SMP0077854); Cardiolipin Biosynthesis CL(16:1(9Z)/18:1(11Z)/18:1(9Z)/18:1(11Z)) (SMP0077855); Cardiolipin Biosynthesis CL(16:1(9Z)/18:1(11Z)/18:1(9Z)/18:1(9Z)) (SMP0077856); Cardiolipin Biosynthesis CL(16:1(9Z)/18:1(11Z)/18:1(9Z)/18:2(9Z,12Z)) (SMP0077857); Cardiolipin Biosynthesis CL(16:1(9Z)/18:1(11Z)/18:1(9Z)/20:4(5Z,8Z,11Z,14Z)) (SMP0077858); Cardiolipin Biosynthesis CL(16:1(9Z)/18:1(11Z)/18:1(9Z)/22:5(4Z,7Z,10Z,13Z,16Z)) (SMP0077859); Cardiolipin Biosynthesis CL(16:1(9Z)/18:1(11Z)/18:1(9Z)/22:5(7Z,10Z,13Z,16Z,19Z)) (SMP0077860); Cardiolipin Biosynthesis CL(16:1(9Z)/18:1(11Z)/18:1(9Z)/22:6(4Z,7Z,10Z,13Z,16Z,19Z)) (SMP0077861); Cardiolipin Biosynthesis CL(16:1(9Z)/18:1(11Z)/18:2(9Z,12Z)/16:1(9Z)) (SMP0077862); Cardiolipin Biosynthesis CL(16:1(9Z)/18:1(11Z)/18:2(9Z,12Z)/18:1(11Z)) (SMP0077863); Cardiolipin Biosynthesis CL(16:1(9Z)/18:1(11Z)/18:2(9Z,12Z)/18:1(9Z)) (SMP0077864); Cardiolipin Biosynthesis CL(16:1(9Z)/18:1(11Z)/18:2(9Z,12Z)/18:2(9Z,12Z)) (SMP0077865); Cardiolipin Biosynthesis CL(16:1(9Z)/18:1(11Z)/20:4(5Z,8Z,11Z,14Z)/16:1(9Z)) (SMP0077866); Cardiolipin Biosynthesis CL(16:1(9Z)/18:1(11Z)/20:4(5Z,8Z,11Z,14Z)/18:1(11Z)) (SMP0077867); Cardiolipin Biosynthesis CL(16:1(9Z)/18:1(11Z)/20:4(5Z,8Z,11Z,14Z)/18:1(9Z)) (SMP0077868); Cardiolipin Biosynthesis CL(16:1(9Z)/18:1(11Z)/20:4(5Z,8Z,11Z,14Z)/20:4(5Z,8Z,11Z,14Z)) (SMP0077869); Cardiolipin Biosynthesis CL(16:1(9Z)/18:1(11Z)/22:5(4Z,7Z,10Z,13Z,16Z)/16:1(9Z)) (SMP0077870); Cardiolipin Biosynthesis CL(16:1(9Z)/18:1(11Z)/22:5(4Z,7Z,10Z,13Z,16Z)/18:1(11Z)) (SMP0077871); Cardiolipin Biosynthesis CL(16:1(9Z)/18:1(11Z)/22:5(4Z,7Z,10Z,13Z,16Z)/18:1(9Z)) (SMP0077872); Cardiolipin Biosynthesis CL(16:1(9Z)/18:1(11Z)/22:5(4Z,7Z,10Z,13Z,16Z)/22:5(4Z,7Z,10Z,13Z,16Z)) (SMP0077873); Cardiolipin Biosynthesis CL(16:1(9Z)/18:1(11Z)/22:5(4Z,7Z,10Z,13Z,16Z)/22:5(7Z,10Z,13Z,16Z,19Z)) (SMP0077874); Cardiolipin Biosynthesis CL(16:1(9Z)/18:1(11Z)/22:5(7Z,10Z,13Z,16Z,19Z)/16:1(9Z)) (SMP0077875); Cardiolipin Biosynthesis CL(16:1(9Z)/18:1(11Z)/22:5(7Z,10Z,13Z,16Z,19Z)/18:1(11Z)) (SMP0077876); Cardiolipin Biosynthesis CL(16:1(9Z)/18:1(11Z)/22:5(7Z,10Z,13Z,16Z,19Z)/18:1(9Z)) (SMP0077877); Cardiolipin Biosynthesis CL(16:1(9Z)/18:1(11Z)/22:5(7Z,10Z,13Z,16Z,19Z)/22:5(4Z,7Z,10Z,13Z,16Z)) (SMP0077878); Cardiolipin Biosynthesis CL(16:1(9Z)/18:1(11Z)/22:5(7Z,10Z,13Z,16Z,19Z)/22:5(7Z,10Z,13Z,16Z,19Z)) (SMP0077879); Cardiolipin Biosynthesis CL(16:1(9Z)/18:1(11Z)/22:6(4Z,7Z,10Z,13Z,16Z,19Z)/16:1(9Z)) (SMP0077880); Cardiolipin Biosynthesis CL(16:1(9Z)/18:1(11Z)/22:6(4Z,7Z,10Z,13Z,16Z,19Z)/18:1(11Z)) (SMP0077881); Cardiolipin Biosynthesis CL(16:1(9Z)/18:1(11Z)/22:6(4Z,7Z,10Z,13Z,16Z,19Z)/18:1(9Z)) (SMP0077882); Cardiolipin Biosynthesis CL(16:1(9Z)/18:1(11Z)/22:6(4Z,7Z,10Z,13Z,16Z,19Z)/22:6(4Z,7Z,10Z,13Z,16Z,19Z)) (SMP0077883); Cardiolipin Biosynthesis CL(16:1(9Z)/18:1(9Z)/16:1(9Z)/18:1(9Z)) (SMP0077884); Cardiolipin Biosynthesis CL(16:1(9Z)/18:1(9Z)/16:1(9Z)/18:2(9Z,12Z)) (SMP0077885); Cardiolipin Biosynthesis CL(16:1(9Z)/18:1(9Z)/16:1(9Z)/20:4(5Z,8Z,11Z,14Z)) (SMP0077886); Cardiolipin Biosynthesis CL(16:1(9Z)/18:1(9Z)/16:1(9Z)/22:5(4Z,7Z,10Z,13Z,16Z)) (SMP0077887); Cardiolipin Biosynthesis CL(16:1(9Z)/18:1(9Z)/16:1(9Z)/22:5(7Z,10Z,13Z,16Z,19Z)) (SMP0077888); Cardiolipin Biosynthesis CL(16:1(9Z)/18:1(9Z)/16:1(9Z)/22:6(4Z,7Z,10Z,13Z,16Z,19Z)) (SMP0077889); Cardiolipin Biosynthesis CL(16:1(9Z)/18:1(9Z)/18:1(11Z)/16:0) (SMP0077890); Cardiolipin Biosynthesis CL(16:1(9Z)/18:1(9Z)/18:1(11Z)/16:1(9Z)) (SMP0077891); Cardiolipin Biosynthesis CL(16:1(9Z)/18:1(9Z)/18:1(11Z)/18:0) (SMP0077892); Cardiolipin Biosynthesis CL(16:1(9Z)/18:1(9Z)/18:1(11Z)/18:1(11Z)) (SMP0077893); Cardiolipin Biosynthesis CL(16:1(9Z)/18:1(9Z)/18:1(11Z)/18:1(9Z)) (SMP0077894); Cardiolipin Biosynthesis CL(16:1(9Z)/18:1(9Z)/18:1(11Z)/18:2(9Z,12Z)) (SMP0077895); Cardiolipin Biosynthesis CL(16:1(9Z)/18:1(9Z)/18:1(11Z)/20:4(5Z,8Z,11Z,14Z)) (SMP0077896); Cardiolipin Biosynthesis CL(16:1(9Z)/18:1(9Z)/18:1(11Z)/22:5(4Z,7Z,10Z,13Z,16Z)) (SMP0077897); Cardiolipin Biosynthesis CL(16:1(9Z)/18:1(9Z)/18:1(11Z)/22:5(7Z,10Z,13Z,16Z,19Z)) (SMP0077898); Cardiolipin Biosynthesis CL(16:1(9Z)/18:1(9Z)/18:1(11Z)/22:6(4Z,7Z,10Z,13Z,16Z,19Z)) (SMP0077899); Cardiolipin Biosynthesis CL(16:1(9Z)/18:1(9Z)/18:1(9Z)/16:0) (SMP0077900); Cardiolipin Biosynthesis CL(16:1(9Z)/18:1(9Z)/18:1(9Z)/16:1(9Z)) (SMP0077901); Cardiolipin Biosynthesis CL(16:1(9Z)/18:1(9Z)/18:1(9Z)/18:0) (SMP0077902); Cardiolipin Biosynthesis CL(16:1(9Z)/18:1(9Z)/18:1(9Z)/18:1(11Z)) (SMP0077903); Cardiolipin Biosynthesis CL(16:1(9Z)/18:1(9Z)/18:1(9Z)/18:1(9Z)) (SMP0077904); Cardiolipin Biosynthesis CL(16:1(9Z)/18:1(9Z)/18:1(9Z)/18:2(9Z,12Z)) (SMP0077905); Cardiolipin Biosynthesis CL(16:1(9Z)/18:1(9Z)/18:1(9Z)/20:4(5Z,8Z,11Z,14Z)) (SMP0077906); Cardiolipin Biosynthesis CL(16:1(9Z)/18:1(9Z)/18:1(9Z)/22:5(4Z,7Z,10Z,13Z,16Z)) (SMP0077907); Cardiolipin Biosynthesis CL(16:1(9Z)/18:1(9Z)/18:1(9Z)/22:5(7Z,10Z,13Z,16Z,19Z)) (SMP0077908); Cardiolipin Biosynthesis CL(16:1(9Z)/18:1(9Z)/18:1(9Z)/22:6(4Z,7Z,10Z,13Z,16Z,19Z)) (SMP0077909); Cardiolipin Biosynthesis CL(16:1(9Z)/18:1(9Z)/18:2(9Z,12Z)/16:1(9Z)) (SMP0077910); Cardiolipin Biosynthesis CL(16:1(9Z)/18:1(9Z)/18:2(9Z,12Z)/18:1(11Z)) (SMP0077911)

Protein: Dihydroxyacetone phosphate acyltransferase (gene GNPAT, UniProt A4IF87, BMDBP00212) (part 3 of 47)